Dynorphin B (Homo sapiens): relations recorded in Recon X
The pairs below are inferred automatically from reactions and complexes. Any citations are for those, not for the pair itself.

Dynorphin B is produced from Dynorphin B (10-13) [PMID 8373360, 11284698].
Dynorphin B is used to produce Dynorphin B (10-13) [PMID 8373360, 11284698].